Pathway figure: Wnt/Beta-catenin pathway is potentially deregulated in PCas
Paper: Epigenetic Alterations in Parathyroid Cancers. Chiara Verdelli, et al. Int J Mol Sci. 2017 Feb;18(2):310. PMC5343846, F1
Possible Homo sapiens genes, matched automatically to the figure's text: DKK1, APC, CTNNB1, AXIN2, WT1, CDC73, HIC1, LRP6

Caption: The Wnt/β-catenin pathway is potentially deregulated in PCas. Schematic representation of the molecules involved in the Wnt/β-catenin signaling in the inactive (left) and active (right) state: molecules, whose expression may be affected by genetic and epigenetic modifications in PCas, are indicated. The Wnt/β-catenin deregulation has been suggested as a “hub” of parathyroid tumorigenesis []. DKK1, Dickkopf 1; DVL, disheveled segment polarity protein; SFRP, secreted frizzled related protein; CKI, cyclin-dependent kinase inhibitor; GSK3, glycogen synthase kinase 3 β; TCF/LEF1, transcription factor 7/lymphoid enhancer binding factor 1; HIC1, hypermethylated in cancer 1; WT1, Wilms tumor 1; RASSF1A, Ras-association domain family 1; LRP-5, low density lipoprotein (LDL) receptor related protein 5; LRP-6, low density lipoprotein (LDL) receptor related protein 6; CDC73, cell division cycle 73; APC, WNT signaling pathway regulator; WNT, wingless-type ; ub, ubiquitination; ⊥, inhibitory effect.
